EC 3.1.1.3: triacylglycerol lipase (BRENDA) (part 3 of 23)
Reaction: triacylglycerol + H2O = diacylglycerol + a carboxylate
Function in Homo sapiens: physiological function (ATGL is a TG hydrolase in skeletal muscle that alters fat metabolism. Adipose TG lipase, ATGL, is the predominant TG lipase in adipose tissue and an important regulator of triacyglycerol degradation in skeletal muscle, overview. ATGL might also possess acylglycerol transacylase activity. Regulation of ATGL transacylation and lipase activities by undefined mechanisms can alter the metabolic balance within adipocytes, from anabolic (i.e. high transacylase activity) to catabolic (i.e. high lipase activity) situations, and thereby alter substrate delivery to peripheral tissues) [Watt 2009]; metabolism (ATGL selectively performs the first step in triacylglyceride hydrolysis resulting in the formation of diacylglyceride and free fatty acid. ATGL is important in the lipolysis, the coordinated catabolism of triacylglycerol stored in cellular lipid droplets, providing fatty acids, di-, and monoglycerides, besides the hormone sensitive lipase, and the lipid droplet binding proteins, perilipin, adipophilin, and Tip47, detailed pathway overview) [Zimmermann 2009]; malfunction (in ATGL or CGI-58 cause neutral lipid storage disease with myopathy and ichthyosis, respectively, in humans) [Zechner 2009]; metabolism (ATGL and HSl in lipolysis, overview) [Zechner 2009]; physiological function (mobilization of fatty acids from all fat depots depends on the activity of TG hydrolases. The physiological function of ATGL/CGI-58 is not restricted to adipose tissue but is also crucially important in many nonadipose tissues, detailed overview. ATGL activity may be associated with improved insulin sensitivity in mice and humans) [Zechner 2009]; HDL particles in plasma are central to regulation of hepatic lipase displacement and the hydrolytic activity of hepatic lipase, overview [Rouhani 2008]
Expression in Homo sapiens: down-regulated (mRNA and protein levels are reduced in obese patients with insulin resistance) [Zimmermann 2009]
Localisation in Homo sapiens: cytosol [Waterman 1998, Zimmermann 2009, Zechner 2009]; microvillus [Waterman 1998]; extracellular (secretion in the stomach) [Miled 2003]; endoplasmic reticulum [Dolinsky 2004]; lipid droplet [Dolinsky 2004]; microsome [Dolinsky 2004]; endoplasmic reticulum (in cisternae in proximity to mitochondria, the enzyme is targeted by an unusual retrieval sequence where it participates in VLDL assembly without utilizing VLDL lipids as substrates) [Gilham 2005]; the wild type enzyme is barely detectable in the cytosol [Schweiger 2008]; cytoplasm (mainly) [Watt 2009]; cell surface [Chatterjee 2009]; plasma membrane (ATGL in the pigment epithelium) [Zechner 2009]; cell surface (bound) [Rouhani 2008]; HDL is able to displace cell surface-bound hepatic lipase and stimulate vascular triglyceride hydrolysis, much like heparin [Rouhani 2008]
Source tissue in Homo sapiens: blood plasma (post-heparin) [Augustin 1978]; liver (hepatoma cell line HepG2) [Busch 1990]; placenta [Waterman 1998]; pancreas [Yang 1998, Lowe 1997, Maruyama 2003, Haiker 2004, Freie 2006, Colin 2008, Aloulou 2014, Chen 2012]; stomach [Miled 2003]; gastrointestinal tract (gastric lipase HGL) [Carriere 2000]; pancreas (pancreatic lipase HPL, secretion from fundic mucosa) [Carriere 2000]; liver [Alam 2002, Dolinsky 2004, Gilham 2005, Chatterjee 2009, Zimmermann 2009, Rouhani 2008]; adipocyte (hormone-sensitive lipase, lipolysis of storage triacylglycerides) [Dolinsky 2004]; macrophage [Dolinsky 2004, Zimmermann 2009]; tissue-specific functions, expression is developmentally regulated, detailed overview [Dolinsky 2004]; small intestine [Dolinsky 2004]; blood plasma (post-heparin plasma) [Kobayashi 2005]; hepatocyte (mainly) [Kobayashi 2005]; clinical profile of hyperlipidemic japanese men [Kobayashi 2005]; H460M cell (i.e. RH-17777 cell, large cell lung carcinoma cell line, low enzyme activity) [Gilham 2005]; serum [Yamada 2007]; adipose tissue (expression of ATGL) [Jocken 2008]; skeletal muscle (expression of ATGL, type I oxidative fiber-specific, immunohistochemic determination) [Jocken 2008]; adipocyte [Schweiger 2008, Zimmermann 2009, Xie 2014]; blood plasma [Imamura 2008]; adipose tissue (ATGL is the predominant TG lipase in adipose tissue) [Watt 2009]; skeletal muscle [Watt 2009]; Hep-G2 cell [Chatterjee 2009, Rouhani 2008]; hepatocyte (primary) [Chatterjee 2009]; adipose tissue (high expression level of ATGL) [Zimmermann 2009]; cardiac muscle [Zimmermann 2009]; hepatocyte [Zimmermann 2009]; skeletal muscle (ATGL is predominantly expressed in type I fibers) [Zimmermann 2009]; testis [Zimmermann 2009]; white adipose tissue [Zimmermann 2009]; adipose tissue (HSL and ATGL) [Zechner 2009]; adrenal gland (HSL) [Zechner 2009]; cardiac muscle (HSL and ATGL) [Zechner 2009]; liver (HSL and ATGL) [Zechner 2009]; abundant expression of HSL [Zechner 2009]; ovary (HSL) [Zechner 2009]; retinal pigment epithelium (ATGL is highly expressed in the pigment epithelium and can be found on the plasma membrane) [Zechner 2009]; skeletal muscle (HSL and ATGL) [Zechner 2009]; vascular endothelium [Rouhani 2008]; HeLa cell [Xie 2014]
Post-translational modification in Homo sapiens: side-chain modification (contains approximately 8% carbohydrate) [Augustin 1978]; glycoprotein (the recombinant enzyme from Sf9 insect cells becomes glycosylated in the endoplasmic reticulum) [Alam 2002]; glycoprotein (posttranslational regulation by N-glycosylation at Asn79) [Dolinsky 2004]; phosphoprotein (phosphorylation sites are Tyr218 and at seven Ser/Thr consensus sequences) [Dolinsky 2004]; glycoprotein (N-glycosylation at Asn70 is not required for activity) [Gilham 2005]; glycoprotein [Eydoux 2007]; phosphoprotein [Xie 2014]
Variants in Homo sapiens: chimeric lipase from lipoprotein lipase and hepatic lipase [Dichek 1993]; construction of mutants lacking the cap and the lid domain by oligonucleotide-directed mutagenesis, influencing the expresion level, stability, activity, and reaction kinetics [Miled 2003]; S152G (inactive mutant, the inactive enzyme mutant S152G binds to tricaprylin in a water emulsion interface competiting with the active enzyme hydrolyzing the substrate, overview) [Haiker 2004]; I408D (site-directed mutagenesis, reduced activity, altered substrate specificity, and increased lag time compared to the wild-typ enzyme, water-accessible surface area of the beta5'-loop compared to the wild-type enzyme's loop) [Freie 2006]; I408K (site-directed mutagenesis, reduced activity, altered substrate specificity, and increased lag time compared to the wild-typ enzyme, water-accessible surface area of the beta5'-loop compared to the wild-type enzyme's loop) [Freie 2006]; L412D (site-directed mutagenesis, slightly reduced activity compared to the wild-typ enzyme, water-accessible surface area of the beta5'-loop compared to the wild-type enzyme's loop) [Freie 2006]; L412K (site-directed mutagenesis, slightly reduced activity compared to the wild-typ enzyme, water-accessible surface area of the beta5'-loop compared to the wild-type enzyme's loop) [Freie 2006]; V407D (site-directed mutagenesis, reduced activity, altered substrate specificity, and increased lag time compared to the wild-typ enzyme, water-accessible surface area of the beta5'-loop compared to the wild-type enzyme's loop) [Freie 2006]; V407K (site-directed mutagenesis, reduced activity, altered substrate specificity, and increased lag time compared to the wild-typ enzyme, water-accessible surface area of the beta5'-loop compared to the wild-type enzyme's loop) [Freie 2006]; the truncated mutant enzyme shows altered localization and is not found, in contrary to the wild-type enzyme, in regions containing neutral lipid droplets, overview [Gilham 2005]; N79Q (site-directed mutagenesis, disruption of N-glycosylation site, the N-glycosylation at Asn70 is not required for activity) [Gilham 2005]; E250Q (site-directed mutagenesis, the mutant shows reduced triacylglyceride lipase activity compared to the wild-type endothelial lipase) [Griffon 2006]; G241R (site-directed mutagenesis, the mutant shows reduced triacylglyceride lipase activity compared to the wild-type endothelial lipase) [Griffon 2006]; construction of an 245R insertion mutant showing increased triacylglyceride lipase activity compared to the wild-type endothelial lipase, exchange of lid regions of the endothelial lipase with the one of the lipoprotein lipase, EC 3.1.1.34, resulting in a substantial increase of 4.2fold in the ratio of triglyceride lipase activity to phospholipase activity compared with wild-type endothelial lipase, but did not fully confer the high degree of preference of lipoprotein lipase for triacylglyceride substrates, the replacement of the lipoprotein lipase lid by the endothelial lipase lid consistently generated a decrease in the ratio of triglyceride lipase activity to phospholipase activity to 32.7% of the ratio of wild-type lipoprotein lipase, overview, domains tructure of chimeric proteins, overview [Griffon 2006]
Variants in Homo sapiens: H151A (mutant shows changed pH-activity profile and reduced lipase activity compared to the wild type enzyme) [Colin 2008]; K80E (mutant shows changed pH-activity profile and reduced lipase activity compared to the wild type enzyme) [Colin 2008]; L264E (mutant shows changed pH-activity profile and reduced lipase activity compared to the wild type enzyme) [Colin 2008]; Y114F (mutant shows changed pH-activity profile and reduced lipase activity compared to the wild type enzyme) [Colin 2008]; FS270 (mutant exhibits increased activity (2.0fold more active compared to the wild type enzyme)) [Schweiger 2008]; FS282 (mutant exhibits increased activity (7.6fold more active compared to the wild type enzyme)) [Schweiger 2008]; P195L (the mutant exhibits reduced activity and is associated with neutral lipid storage disease that is characterized by systemic triglycerol accumulation and myopathy) [Schweiger 2008]; Q289X (mutant exhibits increased activity (24.6fold more active compared to the wild type enzyme)) [Schweiger 2008]; ATGL-/- mice are obese, exhibit impaired thermogenesis, oxidize more carbohydrate, and die prematurely due to cardiac dysfunction [Watt 2009]; ATGL-deficiency as autosomal recessive disorder, named neutral lipid storage disease with myopathy, NLSDM, causes systemic triacylglyceride accumulation, patients invariably suffer from myopathy and accumulate TG in leucocytes phenotypes, overview [Zimmermann 2009]; mutations in ATGL or CGI-58 cause neutral lipid storage disease with myopathy and ichthyosis, respectively, in humans. Phenotypes of ATGL-deficient and HSL-deficient mice, overview [Zechner 2009]; T372A (the mutation gives a protein that binds lipid droplets and functions the same as the wild type protein) [Xie 2014]
Subunits in Homo sapiens: x * 67000, SDS-PAGE [Augustin 1978]; x * 47000, wild-type enzyme, SDS-PAGE, x * 43000, lid domain lacking mutant, SDS-PAGE, x * 32000, cap domain lacking mutant, SDS-PAGE [Miled 2003]; epitope mapping [Miled 2003]; secondary and three-dimensional structure analysis, overview [Dolinsky 2004]; structure modelling of the beta5'-loop of wild-type and mutant enzymes from crystal structure, PDB code 1LPA [Freie 2006]; x * 50000, recombinant enzyme, SDS-PAGE, x * 52343, recombinant glycosylated enzyme, mass spectrometry, x * 49946, recombinant nonglycosylated enzyme, mass spectrometry [Eydoux 2007]; comparison of primary structures of the human and murine ATGL, overview [Zechner 2009]; x * 48000, SDS-PAGE [Aloulou 2014]
Molecular weight in Homo sapiens: 67000 Da (x * 67000, SDS-PAGE) [Augustin 1978]; 32000 Da (x * 47000, wild-type enzyme, SDS-PAGE, x * 43000, lid domain lacking mutant, SDS-PAGE, x * 32000, cap domain lacking mutant, SDS-PAGE) [Miled 2003]; 43000 Da (x * 47000, wild-type enzyme, SDS-PAGE, x * 43000, lid domain lacking mutant, SDS-PAGE, x * 32000, cap domain lacking mutant, SDS-PAGE) [Miled 2003]; 47000 Da (x * 47000, wild-type enzyme, SDS-PAGE, x * 43000, lid domain lacking mutant, SDS-PAGE, x * 32000, cap domain lacking mutant, SDS-PAGE) [Miled 2003]; 10000 Da (colipase) [Carriere 2000]; 50000 Da (HPL) [Carriere 2000]; 49946 Da (x * 50000, recombinant enzyme, SDS-PAGE, x * 52343, recombinant glycosylated enzyme, mass spectrometry, x * 49946, recombinant nonglycosylated enzyme, mass spectrometry) [Eydoux 2007]; 50000 Da (x * 50000, recombinant enzyme, SDS-PAGE, x * 52343, recombinant glycosylated enzyme, mass spectrometry, x * 49946, recombinant nonglycosylated enzyme, mass spectrometry) [Eydoux 2007]; 52343 Da (x * 50000, recombinant enzyme, SDS-PAGE, x * 52343, recombinant glycosylated enzyme, mass spectrometry, x * 49946, recombinant nonglycosylated enzyme, mass spectrometry) [Eydoux 2007]; 48000 Da (x * 48000, SDS-PAGE) [Aloulou 2014]
pH optimum in Homo sapiens: 6 [Waterman 1998]; 5 (assay at) [Miled 2003]; 7 (assay at) [Maruyama 2003, Jenkins 2004]; 4.5 (gastric lipase HGL, assay at) [Carriere 2000]; 6.5-7.5 (pancreatic lipase HPL) [Carriere 2000]; 8 (assay at) [Alam 2002, Freie 2006]; 7.5 (assay at) [Haiker 2004]; 9.2 [Yamada 2007]; 8-9 [Eydoux 2007]; 7.5 [Colin 2008]
pH range in Homo sapiens: pH profiles of the recombinant enzyme, overview [Eydoux 2007]; 6.5-8 [Colin 2008]
Temperature optimum in Homo sapiens: 25 °C (assay at) [Maruyama 2003]; 37 °C (assay at) [Carriere 2000, Haiker 2004, Jenkins 2004, Eydoux 2007]
Cloning in Homo sapiens: expression in Pichia pastoris, best expression is obtained by replacing the native signal peptide with a yeast signal peptide [Yang 1998]; expression of wild-type enzyme and mutants lacking the cap and the lid domain via baculovirus transfection in insect cells [Miled 2003]; DNA and amino acid sequence determination and analysis, expression in Escherichia coli M15 with a N-terminal His-tagged substituting the signal sequence, the expressed protein is insoluble and inactive, expression of the C-terminally His-tagged enzyme containing its native signal sequence in Spodoptera frugiperda Sf9 insect cells via baculovirus infection results in active enzyme [Alam 2002]; the genes encoding the enzyme are located on chromosome 16 within a cluster of carboxylesterase genes, genetic organization, expression analysis [Dolinsky 2004]; expression of wild-type and mutant enzymes in Pichia pastoris [Freie 2006]; functional expression of wild-type and C-terminally truncated or non-glycosylated secreted mutant enzymes in RH-17777 cells [Gilham 2005]; expression of PLRP2 in the protease A-deficient yeast Pichia pastoris as secreted enzyme [Eydoux 2007]; expressed in Pichia pastoris strain GS115 and Sf21 insect cells [Colin 2008]; expressed in COS-7 cells [Schweiger 2008]; the HSL gene is located on chromosome 19q13.2. The ATGL gene PNPLA2 span 6.32 kb of genomic DNA, which are located on chromosome 11p15.5 [Zechner 2009]; expressed in Pichia pastoris [Aloulou 2014]
Purification in Homo sapiens: recombinant wild-type and mutant enzymes from insect cells, mutant lacking the cap domain is only stable at acidic pH value during purification [Miled 2003]; recombinant from Sf9 insect cells, about 30fold [Alam 2002]; from liver microsomes [Dolinsky 2004]; recombinant wild-type and mutant enzymes from Pichia pastoris [Freie 2006]; recombinant secreted enzyme from protease A-deficient Pichia pastoris strain culture supernatant by cation and anion exchange chromatography to homogeneity [Eydoux 2007]; heparin-Sepharose column chromatography [Imamura 2008]
Names used in Homo sapiens: HGL [Miled 2003, Carriere 2000]; the enzyme belongs to the alpha/beta hydrolase fold family [Miled 2003]; lipase [Maruyama 2003, Colin 2008, Aloulou 2014]; HPL [Carriere 2000]; enzyme belongs to the carboxylesterase family [Alam 2002]; TGH [Alam 2002, Dolinsky 2004, Gilham 2005]; triacylglycerol hydrolase [Alam 2002, Dolinsky 2004, Gilham 2005]; Pancreatic lipase [Haiker 2004, Yamada 2007]; hormone-sensitive lipase [Dolinsky 2004]; HSL [Dolinsky 2004, Watt 2009, Zechner 2009]; TGL [Kobayashi 2005]; cf. EC 3.1.1.4, phospholipase A2 [Jenkins 2004]; TAG lipase [Jenkins 2004]; pancreatic triglyceride lipase [Freie 2006]; PTL [Freie 2006]; adipose triglyceride lipase [Jocken 2008, Schweiger 2008, Zimmermann 2009, Zechner 2009, Xie 2014]; ATGL [Jocken 2008, Schweiger 2008, Watt 2009, Zimmermann 2009, Zechner 2009, Xie 2014]; endothelial lipase [Griffon 2006]; the enzyme belongs to the triglyceride lipase gene subfamily [Griffon 2006]; triglyceride lipase [Griffon 2006]; HPLRP2 [Eydoux 2007]; pancreatic lipase-related protein 2 [Eydoux 2007]; triacylglycerol acylhydrolase [Colin 2008, Aloulou 2014]; hepatic lipase (hydrolyzes triglycerids and phospholipids in chylomicron remnants, intermediate density lipoproteins and high density lipoproteins) [Imamura 2008]; lipoprotein lipase (hydrolyzes triglycerides in chylomicrons and very low density lipoprotein particles) [Imamura 2008]; LPL [Imamura 2008]; adipose TG lipase [Watt 2009]; hormone sensitive lipase [Watt 2009, Zechner 2009]; hepatic lipase [Chatterjee 2009, Rouhani 2008]; desnutrin [Zimmermann 2009]; phospholipase A2xi [Zimmermann 2009]; TG hydrolase [Zimmermann 2009, Zechner 2009]; TG lipase [Zimmermann 2009]; pancreatic triacylglycerol lipase [Chen 2012]; PNLIP [Chen 2012]

Protein in Mus musculus: enzyme-deficient CELKO and wild-type mice [Van Bennekum 2000]; studied in [Dolinsky 2004, Goodman 2009, Kobayashi 2008, Watt 2009, Zimmermann 2009, Chiu 2010, Miyoshi 2008, Zechner 2009, Kratky 2014, Radovic 2012, Eichmann 2012]; Pnpla2 (Q8BJ56) (male C75BL/6J mice) [Kershaw 2006]; male C57BL/6 mice [Liu 2009]; gene Pnpla2 [Pinent 2008]
Reaction and mechanism in Mus musculus: triacylglycerol + H2O = diacylglycerol + a carboxylate (active site structure, reaction mechanism) [Dolinsky 2004]
Natural substrates and products in Mus musculus: retinyl palmitate + H2O -> retinol + palmitate [Van Bennekum 2000]; triolein + H2O -> diolein + oleic acid [Van Bennekum 2000]; the enzyme is involved in basal lipolysis of storage triacylglycerides, and hormonally as well as developmentally regulated, the hormone-sensitive lipase is negatively regulated by perilipin in adipose tissue, physiological functions, role in apoB-containing lipoprotein assembly in the endoplasmic reticulum, overview [Dolinsky 2004]; lipolysis is regulated by the opposing functions of the enzyme ATGL and adiponutrin, overview [Kershaw 2006]; ATGL and hormone sensitive lipase, HSL, regulate lipolysis in a serial manner, with ATGL cleaving the first fatty acid and HSL the second fatty acid of triacylglycerol, lipolysis control, detailed overview [Watt 2009]; ATGL selectively performs the first step in triacylglyceride hydrolysis resulting in the formation of diacylglyceride and free fatty acid. The specific activity against triacylglycerides is more than 10fold higher than against diacylglyceride, and the enzyme shows essentially no hydrolytic activity when other lipid substrates are used such as cholesteryl esters or retinyl esters. Molecular mechanisms that regulate ATGL activity, detailed overview [Zimmermann 2009]; ATGL and diacylglycerol acyltransferase-1, DGAT-1, may be cooperatively involved in rosiglitazone-stimulated triglyceride hydrolysis and fatty acid re-esterification in 3T3-L1 adipocytes, overview [Liu 2009]; HSL translocates from the cytoplasm to the lipid droplet surface and interacts with Peri A in stimulated lipolysis [Miyoshi 2008]; structure, function, and regulation of ATGL and HSL, overview [Zechner 2009]; triacylglycerol + H2O -> diacylglycerol + a carboxylate [Kratky 2014, Radovic 2012]; the enzyme hydrolyzes long-chain fatty acid esters in vivo with a modest substrate preference for C16:1 [Eichmann 2012]; triacylglycerol + H2O -> diacylglycerol + a carboxylate (product: the enzyme specifically generates sn-1,3 and, in the presence of its co-activator CGI-58, sn-1,3 and sn-2,3 diacylglycerol) [Eichmann 2012]
Substrates and products in Mus musculus: olive oil + H2O -> ? [Kobayashi 2008]; ATGLalso possesses phospholipase and transacylase activity [Zimmermann 2009]; ATGL binds to the pigment epithelium derived factor [Zechner 2009]; the enzyme lacks the ability to hydrolyze diacylglycerols, monoacylglycerols, cholesteryl esters, or retinyl esters [Kratky 2014]; the enzyme lacks the ability to hydrolyze monoacylglycerol, CEs, or retinyl esters [Radovic 2012]; trilinolein + H2O -> ? (lowest activity) [Eichmann 2012]; trilinolenin + H2O -> ? [Eichmann 2012]; triolein + H2O -> ? [Eichmann 2012]; tripalmitolein + H2O -> ? (highest activity) [Eichmann 2012]
Activators (+) in Mus musculus: cholate (activates carboxyl esterase activity) [Van Bennekum 2000]; taurocholate (activates carboxyl esterase activity) [Van Bennekum 2000]; fasting induces the enzyme [Kershaw 2006]; CGI-58 (a ATGL activator protein) [Watt 2009]; CGI-58 (ATGL binds to CGI-58, and ATGL activity is strongly stimulated, about 20fold, by an activator protein annotated as alpha/beta hydrolase domain containing protein 5, ABHD5, also known as comparative gene identification-58, CGI-58. Phosphorylation of perilipin interferes with CGI-58 interaction in vitro and in vivo) [Zimmermann 2009]; perilipin A (phosphorylation of perilipin specifically at serine 517 by protein kinase A is essential for ATGL activation, overview) [Zimmermann 2009]; hepatic lipase activity increases with increased visceral fat [Chiu 2010]; CGI-58 (ATGL activity is greatly enhanced by the protein annotated as alpha/beta hydrolase domain-containing protein 5, ABHD5, or comparative gene identification-58, CGI-58. CGI-58 does not affect HSL enzyme activity) [Zechner 2009]; CGI-58 (for maximal lipolytic activity the enzyme requires CGI-58 as a co-activator) [Kratky 2014]; CGI-58 (lipid droplet-binding protein) [Radovic 2012]; CGI-58 (co-activator) [Eichmann 2012]
Inhibitors (-) in Mus musculus: deoxycholate (no carboxyl esterase activity in presence of 2-hydroxy bile salts, such as deoxycholate and taurodeoxycholate) [Van Bennekum 2000]; taurodeoxycholate (no carboxyl esterase activity in presence of 2-hydroxy bile salts, such as deoxycholate and taurodeoxycholate) [Van Bennekum 2000]; insulin suppresses expression of the enzyme [Kershaw 2006]; 1-(2-chlorophenyl)-3-[2-methyl-5-(piperidin-1-ylsulfonyl)furan-3-yl]urea [Goodman 2009]; 1-(4-chlorophenyl)-1-methyl-3-[2-methyl-5-(piperidin-1-ylsulfonyl)furan-3-yl]urea [Goodman 2009]; 1-(4-chlorophenyl)-3-[2-methyl-5-(piperidin-1-ylsulfonyl)furan-3-yl]urea [Goodman 2009]; 1-(4-methoxyphenyl)-3-[2-methyl-5-(piperidin-1-ylsulfonyl)furan-3-yl]urea [Goodman 2009]; 1-(diphenylmethyl)-3-[2-methyl-5-(piperidin-1-ylsulfonyl)furan-3-yl]urea [Goodman 2009]; 1-benzyl-3-[2-methyl-5-(piperidin-1-ylsulfonyl)furan-3-yl]urea [Goodman 2009]; 1-methyl-1-[2-methyl-5-(piperidin-1-ylsulfonyl)furan-3-yl]-3-phenylurea [Goodman 2009]; 1-methyl-3-[2-methyl-5-(piperidin-1-ylsulfonyl)furan-3-yl]-1-phenylurea [Goodman 2009]; 1-phenyl-3-[5-(piperidin-1-ylsulfonyl)furan-3-yl]urea [Goodman 2009]; 1-[1,2-dimethyl-5-(piperidin-1-ylsulfonyl)-1H-pyrrol-3-yl]-3-phenylurea [Goodman 2009]; 1-[1-methyl-3-(piperidin-1-ylsulfonyl)-1H-pyrazol-5-yl]-3-phenylurea [Goodman 2009]; 1-[2,4-dimethyl-5-(piperidin-1-ylsulfonyl)furan-3-yl]-3-phenylurea [Goodman 2009]; 1-[2-methyl-4-(morpholin-4-ylsulfonyl)phenyl]-3-phenylurea [Goodman 2009]; 1-[2-methyl-5-(morpholin-4-ylsulfonyl)furan-3-yl]-3-phenylurea [Goodman 2009]; 1-[2-methyl-5-(piperidin-1-ylsulfonyl)-1H-pyrrol-3-yl]-3-phenylurea [Goodman 2009]; 1-[2-methyl-5-(piperidin-1-ylsulfonyl)furan-3-yl]-3-[(1S)-1-phenylethyl]urea [Goodman 2009]; 1-[2-methyl-5-[(4-methylpiperazin-1-yl)sulfonyl]furan-3-yl]-3-phenylurea [Goodman 2009]; 1-[2-methyl-6-(piperidin-1-ylsulfonyl)pyridin-3-yl]-3-phenylurea [Goodman 2009]; 2-methyl-N-phenyl-5-(piperidin-1-ylsulfonyl)furan-3-carboxamide [Goodman 2009]; 5-methyl-N-phenyl-4-[(phenylcarbamoyl)amino]furan-2-sulfonamide [Goodman 2009]; N,N,5-trimethyl-4-[(phenylcarbamoyl)amino]furan-2-sulfonamide [Goodman 2009]; N-(2-methoxyethyl)-N,5-dimethyl-4-[(phenylcarbamoyl)amino]furan-2-sulfonamide [Goodman 2009]; sulfonylfuran urea (potent and non-selective inhibitor of endothelial lipase) [Goodman 2009]; orlistat [Kobayashi 2008]; rhodionin [Kobayashi 2008]; rhodiosin [Kobayashi 2008]
IC50 in Mus musculus: 0.00006 mM for 1-[2-methyl-5-(piperidin-1-ylsulfonyl)furan-3-yl]-3-[(1S)-1-phenylethyl]urea [Goodman 2009]; 0.00013 mM for 1-(2-chlorophenyl)-3-[2-methyl-5-(piperidin-1-ylsulfonyl)furan-3-yl]urea [Goodman 2009]; 0.00013 mM for 1-(4-methoxyphenyl)-3-[2-methyl-5-(piperidin-1-ylsulfonyl)furan-3-yl]urea [Goodman 2009]; 0.00013 mM for 1-[2-methyl-5-(morpholin-4-ylsulfonyl)furan-3-yl]-3-phenylurea [Goodman 2009]; 0.00013 mM for sulfonylfuran urea [Goodman 2009]; 0.00016 mM for 1-(diphenylmethyl)-3-[2-methyl-5-(piperidin-1-ylsulfonyl)furan-3-yl]urea [Goodman 2009]; 0.0002 mM for 1-(4-chlorophenyl)-3-[2-methyl-5-(piperidin-1-ylsulfonyl)furan-3-yl]urea [Goodman 2009]; 0.00025 mM for N-(2-methoxyethyl)-N,5-dimethyl-4-[(phenylcarbamoyl)amino]furan-2-sulfonamide [Goodman 2009]; 0.0003 mM for N,N,5-trimethyl-4-[(phenylcarbamoyl)amino]furan-2-sulfonamide [Goodman 2009]; 0.001 mM for 5-methyl-N-phenyl-4-[(phenylcarbamoyl)amino]furan-2-sulfonamide [Goodman 2009]; 0.0013 mM for 1-[2-methyl-5-[(4-methylpiperazin-1-yl)sulfonyl]furan-3-yl]-3-phenylurea [Goodman 2009]; 0.0025 mM for 1-phenyl-3-[5-(piperidin-1-ylsulfonyl)furan-3-yl]urea [Goodman 2009]; 0.025 mM for 1-methyl-1-[2-methyl-5-(piperidin-1-ylsulfonyl)furan-3-yl]-3-phenylurea [Goodman 2009]; 0.05 mM for 1-(4-chlorophenyl)-1-methyl-3-[2-methyl-5-(piperidin-1-ylsulfonyl)furan-3-yl]urea (IC50 above 0.05 mM) [Goodman 2009]; 0.05 mM for 1-[1,2-dimethyl-5-(piperidin-1-ylsulfonyl)-1H-pyrrol-3-yl]-3-phenylurea (IC50 above 0.05 mM) [Goodman 2009]; 0.05 mM for 1-[1-methyl-3-(piperidin-1-ylsulfonyl)-1H-pyrazol-5-yl]-3-phenylurea (IC50 above 0.05 mM) [Goodman 2009]; 0.05 mM for 1-[2,4-dimethyl-5-(piperidin-1-ylsulfonyl)furan-3-yl]-3-phenylurea (IC50 above 0.05 mM) [Goodman 2009]; 0.05 mM for 1-[2-methyl-4-(morpholin-4-ylsulfonyl)phenyl]-3-phenylurea (IC50 above 0.05 mM) [Goodman 2009]; 0.05 mM for 1-[2-methyl-5-(piperidin-1-ylsulfonyl)-1H-pyrrol-3-yl]-3-phenylurea (IC50 above 0.05 mM) [Goodman 2009]; 0.05 mM for 1-[2-methyl-6-(piperidin-1-ylsulfonyl)pyridin-3-yl]-3-phenylurea (IC50 above 0.05 mM) [Goodman 2009]; 0.05 mM for 1-benzyl-3-[2-methyl-5-(piperidin-1-ylsulfonyl)furan-3-yl]urea (IC50 above 0.05 mM) [Goodman 2009]; 0.05 mM for 1-methyl-3-[2-methyl-5-(piperidin-1-ylsulfonyl)furan-3-yl]-1-phenylurea (IC50 above 0.05 mM) [Goodman 2009]; 0.05 mM for 2-methyl-N-phenyl-5-(piperidin-1-ylsulfonyl)furan-3-carboxamide (IC50 above 0.05 mM) [Goodman 2009]; 0.0872 mM for orlistat [Kobayashi 2008]; 0.093 mM for rhodionin [Kobayashi 2008]
IC50 in Mus musculus: 0.133 mM for rhodiosin [Kobayashi 2008]

References:
[Augustin 1978] Augustin, J.; Freeze, H.; Tejada, P.; Brown, W.V. A comparison of molecular properties of hepatic triglyceride lipase and lipoprotein lipase from human post-heparin plasma (1978), J. Biol. Chem., 253, 2912-2920.
[Busch 1990] Busch, S.J.; Barnhart, R.L.; Martin, G.A.; Flanagan, M.A.; Jackson, R.L. Differential regulation of hepatic triglyceride lipase and 3-hydroxy-3-methylglutaryl-CoA reductase gene expression in a human hepatoma cell line, HepG2 (1990), J. Biol. Chem., 265, 22474-22479.
[Dichek 1993] Dichek, H.L.; Parrott, C.; Ronan, R.; Brunzell, J.D.; Brewer, H.B.; Santamarina-Fojo, S. Functional characterization of a chimeric lipase genetically engineered from human lipoprotein lipase and human hepatic lipase (1993), J. Lipid Res., 34, 1393-1401.
[Waterman 1998] Waterman, I.J.; Emmison, N.; Dutta-Roy, A.K. Characterisation of triacylglycerol hydrolase activities in human placenta (1998), Biochim. Biophys. Acta, 1394, 169-174.
[Yang 1998] Yang, Y.; Lowe, M.E. Human pancreatic triglyceride lipase expressed in yeast cells: purification and characterization (1998), Protein Expr. Purif., 13, 36-40.
[Lowe 1997] Lowe, M.E. Colipase stabilizes the lid domain of pancreatic triglyceride lipase (1997), J. Biol. Chem., 272, 9-12.
[Van Bennekum 2000] Van Bennekum, A.M.; Fisher, E.A.; Blaner, W.S.; Harrison, E.H. Hydrolysis of retinyl esters by pancreatic triglyceride lipase (2000), Biochemistry, 39, 4900-4906.
[Miled 2003] Miled, N.; Bussetta, C.; De Caro, A.; Riviere, M.; Berti, L.; Canaan, S. Importance of the lid and cap domains for the catalytic activity of gastric lipases (2003), Comp. Biochem. Physiol. B, 136B, 131-138.
[Maruyama 2003] Maruyama, T.; Nakajima, M.; Kondo, H.; Kawasaki, K.; Seki, M.; Goto, M. Can lipases hydrolyze a peptide bond? (2003), Enzyme Microb. Technol., 32, 655-657.
[Carriere 2000] Carriere, F.; Renou, C.; Lopez, V.; De Caro, J.; Ferrato, F.; Lengsfeld, H.; De Caro, A.; Laugier, R.; Verger, R. The specific activities of human digestive lipases measured from the in vivo and in vitro lipolysis of test meals (2000), Gastroenterology, 119, 949-960.
[Alam 2002] Alam, M.; Ho, S.; Vance, D.E.; Lehner, R. Heterologous expression, purification, and characterization of human triacylglycerol hydrolase (2002), Protein Expr. Purif., 24, 33-42.
[Haiker 2004] Haiker, H.; Lengsfeld, H.; Hadvary, P.; Carriere, F. Rapid exchange of pancreatic lipase between triacylglycerol droplets (2004), Biochim. Biophys. Acta, 1682, 72-79.
[Dolinsky 2004] Dolinsky, V.W.; Gilham, D.; Alam, M.; Vance, D.E.; Lehner, R. Triacylglycerol hydrolase: role in intracellular lipid metabolism (2004), Cell. Mol. Life Sci., 61, 1633-1651.
[Kershaw 2006] Kershaw, E.E.; Hamm, J.K.; Verhagen, L.A.; Peroni, O.; Katic, M.; Flier, J.S. Adipose triglyceride lipase: function, regulation by insulin, and comparison with adiponutrin (2006), Diabetes, 55, 148-157.
[Kobayashi 2005] Kobayashi, J.; Kusunoki, M.; Murase, Y.; Kawashiri, M.; Higashikata, T.; Miwa, K.; Katsuda, S.; Takata, M.; Asano, A.; Nohara, A.; Inazu, A.; Mabuchi, H. Relationship of lipoprotein lipase and hepatic triacylglycerol lipase activity to serum adiponectin levels in Japanese hyperlipidemic men (2005), Horm. Metab. Res., 37, 505-509.
[Jenkins 2004] Jenkins, C.M.; Mancuso, D.J.; Yan, W.; Sims, H.F.; Gibson, B.; Gross, R.W. Identification, cloning, expression, and purification of three novel human calcium-independent phospholipase A2 family members possessing triacylglycerol lipase and acylglycerol transacylase activities (2004), J. Biol. Chem., 279, 48968-48975.
[Freie 2006] Freie, A.B.; Ferrato, F.; Carriere, F.; Lowe, M.E. Val-407 and Ile-408 in the beta5'-loop of pancreatic lipase mediate lipase-colipase interactions in the presence of bile salt micelles (2006), J. Biol. Chem., 281, 7793-7800.
[Gilham 2005] Gilham, D.; Alam, M.; Gao, W.; Vance, D.E.; Lehner, R. Triacylglycerol hydrolase is localized to the endoplasmic reticulum by an unusual retrieval sequence where it participates in VLDL assembly without utilizing VLDL lipids as substrates (2005), Mol. Biol. Cell, 16, 984-996.
[Yamada 2007] Yamada, M.; Fujita, T. New procedure for the measurement of pancreatic lipase activity in human serum using a thioester substrate (2007), Clin. Chim. Acta, 383, 85-90.
[Jocken 2008] Jocken, J.W.; Smit, E.; Goossens, G.H.; Essers, Y.P.; van Baak, M.A.; Mensink, M.; Saris, W.H.; Blaak, E.E. Adipose triglyceride lipase (ATGL) expression in human skeletal muscle is type I (oxidative) fiber specific (2008), Histochem. Cell Biol., 129, 535-538.
[Griffon 2006] Griffon, N.; Budreck, E.C.; Long, C.J.; Broedl, U.C.; Marchadier, D.H.; Glick, J.M.; Rader, D.J. Substrate specificity of lipoprotein lipase and endothelial lipase: studies of lid chimeras (2006), J. Lipid Res., 47, 1803-1811.
[Eydoux 2007] Eydoux, C.; De Caro, J.; Ferrato, F.; Boullanger, P.; Lafont, D.; Laugier, R.; Carriere, F.; De Caro, A. Further biochemical characterization of human pancreatic lipase-related protein 2 expressed in yeast cells (2007), J. Lipid Res., 48, 1539-1549.
[Colin 2008] Colin, D.Y.; Deprez-Beauclair, P.; Allouche, M.; Brasseur, R.; Kerfelec, B. Exploring the active site cavity of human pancreatic lipase (2008), Biochem. Biophys. Res. Commun., 370, 394-398.
[Goodman 2009] Goodman, K.B.; Bury, M.J.; Cheung, M.; Cichy-Knight, M.A.; Dowdell, S.E.; Dunn, A.K.; Lee, D.; Lieby, J.A.; Moore, M.L.; Scherzer, D.A.; Sha, D.; Suarez, D.P.; Murphy, D.J.; Harpel, M.R.; Manas, E.S.; McNulty, D.E.; Annan, R.S.; Matico, R.E.; Schwartz, B.K.; Trill, J.J.; Sweitzer, T.D.; Wang, D.Y.; Keller, P.M.; Krawie, K.r.a.w.i.e.c. Discovery of potent, selective sulfonylfuran urea endothelial lipase inhibitors (2009), Bioorg. Med. Chem. Lett., 19, 27-30.
[Schweiger 2008] Schweiger, M.; Schoiswohl, G.; Lass, A.; Radner, F.P.; Haemmerle, G.; Malli, R.; Graier, W.; Cornaciu, I.; Oberer, M.; Salvayre, R.; Fischer, J.; Zechner, R.; Zimmermann, R. The C-terminal region of human adipose triglyceride lipase affects enzyme activity and lipid droplet binding (2008), J. Biol. Chem., 283, 17211-17220.
[Imamura 2008] Imamura, S.; Kobayashi, J.; Nakajima, K.; Sakasegawa, S.; Nohara, A.; Noguchi, T.; Kawashiri, M.A.; Inazu, A.; Deeb, S.S.; Mabuchi, H.; Brunzell, J.D. A novel method for measuring human lipoprotein lipase and hepatic lipase activities in postheparin plasma (2008), J. Lipid Res., 49, 1431-1437.
[Kobayashi 2008] Kobayashi, K.; Yamada, K.; Murata, T.; Hasegawa, T.; Takano, F.; Koga, K.; Fushiya, S.; Batkhuu, J.; Yoshizaki, F. Constituents of Rhodiola rosea showing inhibitory effect on lipase activity in mouse plasma and alimentary canal (2008), Planta Med., 74, 1716-1719.
[Watt 2009] Watt, M.J. Triglyceride lipases alter fuel metabolism and mitochondrial gene expression (2009), Appl. Physiol. Nutr. Metab., 34, 340-347.
[Chatterjee 2009] Chatterjee, C.; Young, E.K.; Pussegoda, K.A.; Twomey, E.E.; Pandey, N.R.; Sparks, D.L. Hepatic high-density lipoprotein secretion regulates the mobilization of cell-surface hepatic lipase (2009), Biochemistry, 48, 5994-6001.
[Zimmermann 2009] Zimmermann, R.; Lass, A.; Haemmerle, G.; Zechner, R. Fate of fat: the role of adipose triglyceride lipase in lipolysis (2009), Biochim. Biophys. Acta, 1791, 494-500.
[Liu 2009] Liu, L.F.; Purushotham, A.; Wendel, A.A.; Koba, K.; DeIuliis, J.; Lee, K.; Belury, M.A. Regulation of adipose triglyceride lipase by rosiglitazone (2009), Diabetes Obes. Metab., 11, 131-142.
[Chiu 2010] Chiu, H.K.; Qian, K.; Ogimoto, K.; Morton, G.J.; Wisse, B.E.; Agrawal, N.; McDonald, T.O.; Schwartz, M.W.; Dichek, H.L. Mice lacking hepatic lipase are lean and protected against diet-induced obesity and hepatic steatosis (2010), Endocrinology, 151, 993-1001.
[Pinent 2008] Pinent, M.; Hackl, H.; Burkard, T.R.; Prokesch, A.; Papak, C.; Scheideler, M.; Haemmerle, G.; Zechner, R.; Trajanoski, Z.; Strauss, J.G. Differential transcriptional modulation of biological processes in adipocyte triglyceride lipase and hormone-sensitive lipase-deficient mice (2008), Genomics, 92, 26-32.
[Miyoshi 2008] Miyoshi, H.; Perfield, J.W.; Obin, M.S.; Greenberg, A.S. Adipose triglyceride lipase regulates basal lipolysis and lipid droplet size in adipocytes (2008), J. Cell. Biochem., 105, 1430-1436.
[Zechner 2009] Zechner, R.; Kienesberger, P.C.; Haemmerle, G.; Zimmermann, R.; Lass, A. Adipose triglyceride lipase and the lipolytic catabolism of cellular fat stores (2009), J. Lipid Res., 50, 3-21.
[Rouhani 2008] Rouhani, N.; Young, E.; Chatterjee, C.; Sparks, D.L. HDL composition regulates displacement of cell surface-bound hepatic lipase (2008), Lipids, 43, 793-804.
[Xie 2014] Xie, X.; Langlais, P.; Zhang, X.; Heckmann, B.L.; Saarinen, A.M.; Mandarino, L.J.; Liu, J. Identification of a novel phosphorylation site in adipose triglyceride lipase as a regulator of lipid droplet localization (2014), Am. J. Physiol. Endocrinol. Metab., 306, E1449-E1459.
[Aloulou 2014] Aloulou, A.; Frikha, F.; Noiriel, A.; Bou Ali, M.; Abousalham, A. Kinetic and structural characterization of triacylglycerol lipases possessing phospholipase A1 activity (2014), Biochim. Biophys. Acta, 1841, 581-587.
[Kratky 2014] Kratky, D.; Obrowsky, S.; Kolb, D.; Radovic, B. Pleiotropic regulation of mitochondrial function by adipose triglyceride lipase-mediated lipolysis (2014), Biochimie, 96, 106-112.
[Radovic 2012] Radovic, B.; Aflaki, E.; Kratky, D. Adipose triglyceride lipase in immune response, inflammation, and atherosclerosis (2012), Biol. Chem., 393, 1005-1011.
[Eichmann 2012] Eichmann, T.O.; Kumari, M.; Haas, J.T.; Farese, R.V.; Zimmermann, R.; Lass, A.; Zechner, R. Studies on the substrate and stereo/regioselectivity of adipose triglyceride lipase, hormone-sensitive lipase, and diacylglycerol-O-acyltransferases (2012), J. Biol. Chem., 287, 41446-41457.
[Chen 2012] Chen, K.Y.; Chang, S.S.; Chen, C.Y. In silico identification of potent pancreatic triacylglycerol lipase inhibitors from traditional Chinese medicine (2012), PLoS ONE, 7, e43932.